Pathway: L-isoleucine biosynthesis
Organism: Escherichia coli O6:K15:H31 (strain 536 / UPEC)

Class: Amino-acid biosynthesis

Sub-pathway: L-isoleucine from 2-oxobutanoate
Step 2 of 4: Ketol-acid reductoisomerase (NADP(+)), gene ilvC (ECP_3967), UniProt Q0TAU6, EC 1.1.1.86
  (2R)-2,3-dihydroxy-3-methylbutanoate + NADP(+) = (2S)-2-acetolactate + NADPH + H(+) [RHEA:22068]
  (2R,3R)-2,3-dihydroxy-3-methylpentanoate + NADP(+) = (S)-2-ethyl-2-hydroxy-3-oxobutanoate + NADPH + H(+) [RHEA:13493]
  Cofactors: Mg(2+)
  Function: Involved in the biosynthesis of branched-chain amino acids (BCAA). Catalyzes an alkyl-migration followed by a ketol-acid reduction of (S)-2-acetolactate (S2AL) to yield (R)-2,3-dihydroxy-isovalerate. In the isomerase reaction, S2AL is rearranged via a Mg-dependent methyl migration to produce 3-hydroxy-3-methyl-2-ketobutyrate (HMKB). In the reductase reaction, this 2-ketoacid undergoes a metal-dependent reduction by NADPH to yield (R)-2,3-dihydroxy-isovalerate.
  Evidence for the pathway: by sequence model
Step 3 of 4: Dihydroxy-acid dehydratase, gene ilvD (ECP_3964), UniProt Q0TAU9, EC 4.2.1.9
  (2R)-2,3-dihydroxy-3-methylbutanoate => 3-methyl-2-oxobutanoate + H2O [RHEA:24809]
  (2R,3R)-2,3-dihydroxy-3-methylpentanoate => (S)-3-methyl-2-oxopentanoate + H2O [RHEA:27694]
  Cofactors: [2Fe-2S] cluster, Mg(2+)
  Evidence for the pathway: by sequence model
